Aryl hydrocarbon receptor (Ahr)-mediated cross talk between innate lymphoid cells (ILCs) and immune/non-immune cells
Regulation of Innate Lymphoid Cells by Aryl Hydrocarbon Receptor. Shiyang Li, et al. Front Immunol. 2017;8:1909. PMC5760495, F1

Aryl hydrocarbon receptor (Ahr)-mediated cross talk between innate lymphoid cells (ILCs) and immune/non-immune cells. Ahr ligands derived from the diet or microbiota activate Ahr to promote group 3 ILCs (ILC3) homeostasis by enhancing the survival or proliferation of ILC3. MHC-II+ ILC3, which are mainly CCR6+, suppress pathogenic Th17 response to commensal bacteria, while T-bet+ ILC3, together with group 1 ILC (ILC1), promote Th17 cells. Both Th17 cells and ILC3 can produce IL-22 to control commensal/pathogenic bacteria through facilitating the production of antimicrobial peptides by epithelial cells. Ahr ligand could potentially regulate natural killer (NK) cells, ILC1, and group 2 ILCs (ILC2) through the Ahr pathway in the gut. NK cells and ILC1 can help the host to clear pathogens, like Salmonella typhimurium, by production of effector cytokine IFNγ. ILC2, through expression of MHC class II (MHC-II) and programmed death ligand 1 (PD-L1), enhance Th2 cells. ILC2 and Th2 cells protect the host from helminth infection by secreting type 2 cytokines, including IL-5, IL-13, and IL-4. Ahr ligand enhances Cyp1a1 expression in gut epithelial cells, and as a feedback negative control loop, Cyp1a1 degrades Ahr ligand to prevent overt Ahr-mediated immune responses. Solid lines and arrows depict known regulation. Dotted lines and arrows depict to-be-determined regulation in the gut.

Automatic matches of the figure's words to Homo sapiens gene names (unchecked): IL22RA1, IL22, AHR, IL5, IL13, IL4, TBX21, IFNG
